Endothelium function by fatty acids
Modulation of endothelium function by fatty acids. Rahul Mallick, et al. Mol Cell Biochem. 2022;477(1):15-38. PMC8755678, F3

Regulation of endothelial metabolism. VEGFA induces LDHA, PFKFB3, GLUT1, etc., through the VEGFR2 mediated glycolysis pathway to support tip cell migration. Hypoxia can also promote glycolysis by inducing HIF1α. Glycolysis also supports stalk cell proliferation by downregulating DLL4-NOTCH1 signalling-dependent PFKFB3 gene expression. Furthermore, even VEGFA blocks growth-inhibiting transcription factor FOXO1 via VEGFR2 mediated PI3K/AKT pathway to support the proliferation of stalk cells. Also, growth-enhancing transcription factor MYC promotes growth, anabolic metabolism, and proliferation of stalk cells. Along with glucose, proliferating stalk cells consume fatty acids, contributing to nucleotide synthesis for cellular proliferation. But in quiescent phalanx cells, FOXO1 represses MYC signaling to reduce glycolysis and mitochondrial metabolism. In addition, turbulent blood flow-induced shear stress-mediated activation of transcription factor KLF2 leads to reduced metabolic rate

Text mining of the figure suggests these Homo sapiens genes: VEGFA, DLL4, NOTCH1, PFKFB3, KLF2, CPT1A, FOXO1, MYC
